Myostatin and activin signaling pathway in muscle
Mathematical Model of Muscle Wasting in Cancer Cachexia. Suzan Farhang-Sardroodi, et al. J Clin Med. 2020 Jul;9(7):2029. PMC7409297, F2

Myostatin and activin signaling pathway in muscle. (A) Myostatin and activin A bind to the activin type IIB receptor (ActRIIB) on muscle cell membranes, resulting in phosphorylation of Smad2. The phosphorylated Smad2 induces satellite cell quiescence and the dephosphorylation of transcription factor FOXO3a, which consequently moves into the nucleus and activates the transcription of E3 ubiquitin ligase, MuRF1, and Atrogin-1. These muscle-atrophy enzymes provide the specificity that causes the degradation of muscles leading to cachexia. (B) Using a soluble form of the activin type IIB receptor, sActRIIB, the effect of myostatin/activin A signaling is blocked, resulting in a decrease in phosphorylated Smad2, an increase in satellite cell proliferation, and a decrease in ubiquitin enzymes. Blocking this pathway can lead to muscle hypertrophy and reversal of cachexia [].
